MNXR129910: reaction in the MetaNetX namespace

Reaction: Ala-Tyr + glycine = Gly-Ala-Tyr + H2O
Mass and charge balanced.
Compounds:
- Ala-Tyr (MNXM1368453; chebi:73395), C12H16N2O4, charge 0, SMILES C[C@H](N)C(=O)N[C@@H](CC1=CC=C(O)C=C1)C(=O)O
- glycine (MNXM29; chebi:57305), C2H5NO2, charge 0, SMILES [NH3+]CC(=O)[O-]
- Gly-Ala-Tyr (MNXM167842; sabiorkM:25672), C14H19N3O5, charge 0, SMILES CC(N=C(O)CN)C(O)=NC(CC1=CC=C(O)C=C1)C(=O)O
- H2O (WATER; mnx:WATER), H2O, charge 0, SMILES [H]O[H]
EC numbers: 3.4.11

The same reaction in each source database:
- SABIO-RK 10644: H2O + Gly-Ala-Tyr = Glycine + Ala-Tyr
